# FAM200B
Organism: Homo sapiens
Identifier: P0CF97
Protein name: Protein ZBED11

Regulation collected from pathway and interaction resources:
- AR (Androgen receptor) regulates transcription of FAM200B [HTRIdb; PMID 20610535]

Intercellular roles and location: transmembrane